Organism: Pseudomonas aeruginosa PAO1
Location: Cytoplasmic
General function: oxidation-reduction process
Specific function: oxidoreductase activity, zinc ion binding

Reactions
Secondary-Alcohols + NAD+ => LONG-CHAIN-KETONE + NADH + Hydrogen ion
Primary-Alcohols => Aldehydes
Ethanol + Ubiquinones => Acetaldehyde + Ubiquinols

Gene Ontology
Function: oxidoreductase activity; zinc ion binding
Process: oxidation-reduction process

Protein: probable alcohol dehydrogenase (Zn-dependent) (PA2275); also called yahK